Empowering Regulatory T Cells in Autoimmunity
Empowering Regulatory T Cells in Autoimmunity. Isaac R. Kasper, et al. Trends Mol Med. ;22(9):784-797. PMC5003773, F1

Murine studies have revealed that TCR and IL-2 lead to NFAT and STAT5b binding to the CNS2 locus, stabilizing Foxp3 expression. TCR engagement and IL-2 trigger PI3K-Akt-mTOR signaling which is negatively regulated by PTEN. Negative regulation of the PI3K-Akt-mTOR axis stabilizes Foxp3 expression. Nrp-1-SEMA4a inhibits PI3K and promotes PTEN, stabilizing Foxp3 expression. Depicted are two pathways of Notch signaling; the non-canonical promotes mTORC2 signaling tagging FOXO1 preventing nuclear translocation thereby destabilizing Foxp3 expression; the canonical pathway facilitates NF-κB nuclear translocation resulting in cellular proliferation.

Possible Homo sapiens genes, matched automatically to the figure's text: CD28, PTEN, FOXO1, RBPJ, FOXP3
Possible Mus musculus genes, matched automatically to the figure's text: Cd28, Pten, Foxo1, Rbpj, Foxp3, 107080640
